Candidate Homo sapiens genes, from OCR of the figure and alias matching: GDNF, GNAL, RALGDS, TEK, RET, BCR, LAT, CDC42, SHC2, SHC3, RHO, RASA2, SYK, ZAP70, CRKL, GRB2, FYN, LCK, RIN1, RAB5A, PTEN, CDK6, CDK4, ATF2, ATF4, CREB1, CREB3, SHC1, RASA3

Caption: Ras signaling pathway shown as an interacting network. This pathway was hyperactivated in the patient's tumor tissue. Green arrows indicate activation, red arrows–inhibition. Transcript nodes are shown in ovals, interface molecular pathways and cellular effects–in rectangles. The color depth of transcript nodes reflects the extent of node activation (logarithms of the case-to-normal (CNR) expression rate for each node, in which “normal” is a geometric average between expression levels in normal tissue samples). Molecular targets of crizotinib and bevacizumab are indicated by black arrows. Visualization was implemented using Oncobox software.
Paper: Transcriptomics-Guided Personalized Prescription of Targeted Therapeutics for Metastatic ALK-Positive Lung Cancer Case Following Recurrence on ALK Inhibitors. Elena Poddubskaya, et al. Front Oncol. 2019;9:1026. PMC6803543, F3
Pathway figure: Ras signaling pathway shown as an interacting network
